succinic semialdehyde
Rattus norvegicus, Comparative Toxicogenomics Database, MeSH C009338

Interactions in context:
- AKR7A3 protein affects the metabolism of succinic semialdehyde (PMID 15019089)
- ALDH5A1 protein results in increased metabolism of succinic semialdehyde (PMID 17010440, 18926807)
